L-leucine biosynthesis in Vibrio cholerae serotype O1 (strain ATCC 39541 / Classical Ogawa 395 / O395)

Class: Amino-acid biosynthesis

Sub-pathway: L-leucine from 3-methyl-2-oxobutanoate
Step 2 of 4: 3-isopropylmalate dehydratase large subunit, gene leuC (VC0395_A2067), UniProt A5F5E2, EC 4.2.1.33
  (2R,3S)-3-isopropylmalate = (2S)-2-isopropylmalate [RHEA:32287]
  Cofactors: [4Fe-4S] cluster
  Evidence for the pathway: by sequence model
Step 2 of 4: 3-isopropylmalate dehydratase small subunit, gene leuD (VC0395_A2068), UniProt A5F5E3, EC 4.2.1.33
  (2R,3S)-3-isopropylmalate = (2S)-2-isopropylmalate [RHEA:32287]
  Evidence for the pathway: by sequence model
